indole-3-acetate biosynthesis IV (bacteria)

2 reactions in ModelSEED biochemistry, ordered through shared intermediates.

1. Indole-3-acetamide amidohydrolase (rxn02222): H2O + Indole-3-acetamide => NH3 + Indoleacetate. EC 3.5.1.4; dG'0 -3.3 +/- 0.6 kcal/mol (eQuilibrator)
2. Indole-3-acetamide hydro-lyase (rxn02823): Indole-3-acetamide <=> H2O + 3-Indoleacetonitrile. EC 4.2.1.84

Classes: Auxin Biosynthesis; Plant Hormone Biosynthesis; Hormone Biosynthesis

Contained in: indole-3-acetate biosynthesis II